MNXR197698: GDP-4-oxo-L-fucose reductase

Reaction: GDP-L-fucose (MNXM1364175) + NADP(+) (MNXM5) = H(+) (MNXM1) + GDP-4-dehydro-beta-L-fucose (MNXM731066) + NADPH (MNXM738702)
Mass and charge balanced.
Compounds:
- GDP-L-fucose (MNXM1364175; chebi:17009), C16H25N5O15P2, charge 0, SMILES C[C@@H]1OC(OP(=O)(O)OP(=O)(O)OC[C@H]2O[C@@H](N3C=NC4=C3N=C(N)NC4=O)[C@H](O)[C@@H]2O)[C@@H](O)[C@H](O)[C@@H]1O
- NADP(+) (MNXM5; chebi:58349), C21H25N7O17P3, charge -3, SMILES NC(=O)C1=CC=C[N+]([C@@H]2O[C@H](COP(=O)([O-])OP(=O)([O-])OC[C@H]3O[C@@H](N4C=NC5=C4N=CN=C5N)[C@H](OP(=O)([O-])[O-])[C@@H]3O)[C@@H](O)[C@H]2O)=C1
- H(+) (MNXM1; mnx:PROTON), H, charge 1, SMILES [H+]
- GDP-4-dehydro-beta-L-fucose (MNXM731066; chebi:86476), C16H23N5O15P2, charge 0, SMILES C[C@@H]1O[C@H](OP(=O)(O)OP(=O)(O)OC[C@H]2O[C@@H](N3C=NC4=C3N=C(N)NC4=O)[C@H](O)[C@@H]2O)[C@@H](O)[C@H](O)C1=O
- NADPH (MNXM738702; chebi:57783), C21H26N7O17P3, charge -4, SMILES NC(=O)C1=CN([C@@H]2O[C@H](COP(=O)([O-])OP(=O)([O-])OC[C@H]3O[C@@H](N4C=NC5=C4N=CN=C5N)[C@H](OP(=O)([O-])[O-])[C@@H]3O)[C@@H](O)[C@H]2O)C=CC1
EC numbers: 1.-.-.-; 1.1.1.271 (GDP-L-fucose synthase)

The same reaction in each source database:
- BiGG GOFUCR (GDP-4-oxo-L-fucose reductase): GDP-L-fucose + Nicotinamide adenine dinucleotide phosphate = GDP-4-oxo-L-fucose + H+ + Nicotinamide adenine dinucleotide phosphate - reduced
- ModelSEED rxn19696 (FCLREDUCT-RXN.c): NADPH + H+ + GDP-4-keto-6-L-deoxygalactose = NADP + GUANOSINE_DIPHOSPHATE_FUCOSE
